SynGO synapse annotation of CHRNB1
GO-CAM causal activity model. Organism: Homo sapiens.
Rationale: 1. Three patients with prolonged end plate currents and AChR channel opening episodes (Table 1). 2. Genetic analysis revealed heterozygous mutations: epsilon L269F and delta Q267E in Patient 1, beta V266M in Patient 2, and alpha N217K in Patient 3 that were not detected in 100 normal controls (Table 2) 3. Expression studies in HEK cells indicate that all of the mutations express normal amounts of AChR. epsilon L269F, beta V266M, and alpha N217K slow the rate of channel closure in the presence of ACh and increase apparent affinity for ACh; epsilon L269F and alpha N217K enhance desensitization, and epsilon L269F and beta V266M cause pathologic channel openings in the absence of ACh, rendering the channel leaky, delta Q267E has none of these effects and is therefore a rare polymorphism or a benign mutation. (Table 3). Experimental description: Data is on human motor end plates (EP) of congenital myasthenic syndrome patient.
Gene products: CHRNB1

Annotated activities:
1. transmitter-gated monoatomic ion channel activity involved in regulation of postsynaptic membrane potential, enabled by CHRNB1 [PMID 7531341]
   occurs in: neuromuscular junction [PMID 7531341]